One subsystem of Chang2011_MetabolicNetworkReconstruction_ChlamydomonasReinhardtii (BioModels MODEL1106200000), a genome-scale metabolic model of Chlamydomonas reinhardtii: 33 reactions and 37 genes.

- 2-Oxoglutarate + L-Alanine ⇌ L-Glutamate + Pyruvate in the cytosol. alanine aminotransferase, encoded by CRv4_Au5.s10.g680.t1 or CRv4_Au5.s6.g13094.t1.
- Dihydroxyacetone phosphate + D-Erythrose 4-phosphate → Sedoheptulose 1,7-bisphosphate in the chloroplast. Sedoheptulose 1,7-bisphosphate D-glyceraldehyde-3-phosphate-lyase (EC 4.1.2, 4.1.2.13), encoded by CRv4_Au5.s1.g1108.t1 or CRv4_Au5.s2.g8669.t1.
- H2O + Sedoheptulose 1,7-bisphosphate → Phosphate + Sedoheptulose 7-phosphate in the chloroplast. sedoheptulose-bisphosphatase (EC 3.1.3.11, 3.1.3.37), encoded by CRv4_Au5.s3.g10858.t1.
- alpha-D-Ribose 5-phosphate + D-Xylulose 5-phosphate ⇌ D-glyceraldehyde 3-phosphate + Sedoheptulose 7-phosphate in the chloroplast. transketolase 1 (EC 2.2.1.1), encoded by CRv4_Au5.s2.g8409.t1.
- Dihydroxyacetone phosphate ⇌ D-glyceraldehyde 3-phosphate in the chloroplast. triosephosphate isomerase (EC 5.3.1.1), encoded by CRv4_Au5.s1.g1557.t1.
- D-Erythrose 4-phosphate + D-Xylulose 5-phosphate ⇌ beta-D-Fructose 6-phosphate + D-glyceraldehyde 3-phosphate in the chloroplast. transketolase 2 (EC 2.2.1.1), encoded by CRv4_Au5.s2.g8409.t1.
- 3-Phospho-D-glyceroyl phosphate + H+ + NADPH → D-glyceraldehyde 3-phosphate + NADP+ + Phosphate in the chloroplast. glyceraldehyde-3-phosphate dehydrogenase (NADP+) (phosphorylating), encoded by CRv4_Au5.s1.g1191.t1.
- H+ + Bicarbonate → CO2 + H2O in the chloroplast. carbonate dehydratase (HCO3 equilibration reaction), irreversible, chloroplast (EC 4.2.1.1), encoded by CRv4_Au5.s9.g15785.t1.
- H+ + Bicarbonate ⇌ CO2 + H2O in the cytosol. carbonic anhydrase (EC 4.2.1.1), encoded by CRv4_Au5.s13.g5206.t2 or CRv4_Au5.s4.g11737.t1 or CRv4_Au5.s4.g11738.t1.
- H+ + Bicarbonate ⇌ CO2 + H2O in the mitochondria. carbonate dehydratase (HCO3 equilibration reaction), irreversible, mitochondrial (EC 4.2.1.1), encoded by CRv4_Au5.s9.g15788.t1.
- H+ + NADPH + Oxaloacetate → L-Malate + NADP+ in the chloroplast. malate dehydrogenase (NADP+), encoded by CRv4_Au5.s9.g15688.t1.
- L-Malate + NADP+ ⇌ CO2 + NADPH + Pyruvate in the chloroplast. malate dehydrogenase (oxaloacetate decarboxylating) (NADP+), encoded by CRv4_Au5.s14.g5651.t1 or CRv4_Au5.s14.g5652.t1 or CRv4_Au5.s6.g12423.t1.
- ATP + Phosphate + Pyruvate → AMP + 2 H+ + Phosphoenolpyruvate + Diphosphate in the chloroplast. pyruvate phosphate dikinase (EC 2.7.9.1), encoded by CRv4_Au5.s10.g148.t1.
- H+ + NADH + Oxaloacetate ⇌ L-Malate + NAD+ in the chloroplast. malate dehydrogenase, chloroplast (EC 1.1.1.299, 1.1.1.37), encoded by CRv4_Au5.s3.g11041.t1 or CRv4_Au5.s9.g15688.t1.
- 2-Oxoglutarate + L-Aspartate ⇌ L-Glutamate + Oxaloacetate in the mitochondria. aspartate aminotransferase, mitochondrial, encoded by CRv4_Au5.s2.g8757.t1 or CRv4_Au5.s2.g9246.t1 or CRv4_Au5.s6.g12556.t1.
- H+ + NADH + Oxaloacetate ⇌ L-Malate + NAD+ in the mitochondria. malate dehydrogenase, mitochondrial (EC 1.1.1.299, 1.1.1.37), encoded by CRv4_Au5.s2.g9718.t1.
- L-Malate + NAD+ → CO2 + NADH + Pyruvate in the mitochondria. malate dehydrogenase (decarboxylating), encoded by CRv4_Au5.s6.g12772.t1.
- ATP + Oxaloacetate → ADP + CO2 + Phosphoenolpyruvate in the mitochondria. phosphoenolpyruvate carboxykinase, mitochondria (EC 4.1.1.49), encoded by CRv4_Au5.s2.g9626.t1 or CRv4_Au5.s2.g9626.t1.
- ADP + H+ + Phosphoenolpyruvate → ATP + Pyruvate in the mitochondria. pyruvate kinase, mitochondrial (EC 2.7.1.40), encoded by CRv4_Au5.s12.g3734.t1 or CRv4_Au5.s2.g9759.t1.
- 3-Phospho-D-glyceroyl phosphate + ADP ⇌ 3-Phospho-D-glycerate + ATP in the flagellum. phosphoglycerate kinase, flagellar (EC 2.7.2.3), no gene assigned.
- 3-Phospho-D-glyceroyl phosphate + ADP ⇌ 3-Phospho-D-glycerate + ATP in the chloroplast. phosphoglycerate kinase, chloroplast (EC 2.7.2.3), encoded by CRv4_Au5.s22.g9800.t1.
- 3-Phospho-D-glycerate + ATP ⇌ 3-Phospho-D-glyceroyl phosphate + ADP in the cytosol. phosphoglycerate kinase (EC 2.7.2.3), no gene assigned.
- 3-Phospho-D-glyceroyl phosphate + ADP ⇌ 3-Phospho-D-glycerate + ATP in the mitochondria. phosphoglycerate kinase, mitochondrial (EC 2.7.2.3), no gene assigned.
- ADP + H+ + Phosphoenolpyruvate → ATP + Pyruvate in the flagellum. pyruvate kinase, flagellar (EC 2.7.1.40), encoded by CRv4_Au5.s12.g3734.t1 or CRv4_Au5.s2.g9759.t1.
- alpha-D-Ribose 5-phosphate ⇌ D-Ribulose 5-phosphate in the chloroplast. ribose-5-phosphate isomerase (EC 5.3.1.6), encoded by CRv4_Au5.s3.g10896.t1.
- ATP + D-Ribulose 5-phosphate → ADP + H+ + D-Ribulose 1,5-bisphosphate in the chloroplast. phosphoribulokinase (EC 2.7.1.19), encoded by CRv4_Au5.s12.g4160.t1.
- CO2 + H2O + D-Ribulose 1,5-bisphosphate → 2 3-Phospho-D-glycerate + 2 H+ in the chloroplast. ribulose-bisphosphate carboxylase (EC 4.1.1.39), encoded by (CRv4_Au5.s2.g9202.t1 and CRv4_Au5.s2.g9203.t1) or (CRv4_Au5.s2.g9202.t1 and CRv4_Au5.s2.g9203.t1).
- D-Ribulose 5-phosphate ⇌ D-Xylulose 5-phosphate in the chloroplast. D-Ribulose-5-Phosphate 3-Epimerase (EC 5.1.3.1), encoded by CRv4_Au5.s12.g3309.t1.
- H+ + NADH + Oxaloacetate ⇌ L-Malate + NAD+ in the flagellum. malate dehydrogenase, flagellar (EC 1.1.1.299, 1.1.1.37), encoded by CRv4_Au5.s12.g2758.t1.
- H+ + NADH + Oxaloacetate ⇌ L-Malate + NAD+ in the glyoxysome. malate dehydrogenase (NAD), encoded by CRv4_Au5.s10.g117.t1.
- CO2 + H2O + Phosphoenolpyruvate → H+ + Oxaloacetate + Phosphate in the cytosol. phosphoenolpyruvate carboxylase (EC 4.1.1.31), encoded by CRv4_Au5.s16.g6527.t1 or CRv4_Au5.s3.g10589.t1.
- ATP + Oxaloacetate → ADP + CO2 + Phosphoenolpyruvate in the cytosol. phosphoenolpyruvate carboxykinase (EC 4.1.1.49), encoded by CRv4_Au5.s2.g9626.t1 or CRv4_Au5.s2.g9626.t1.
- ADP + H+ + Phosphoenolpyruvate → ATP + Pyruvate in the cytosol. pyruvate kinase (EC 2.7.1.40), encoded by CRv4_Au5.s12.g3734.t1 or CRv4_Au5.s2.g9759.t1.

Genes: CRv4_Au5.s10.g680.t1, CRv4_Au5.s6.g13094.t1, CRv4_Au5.s1.g1108.t1, CRv4_Au5.s2.g8669.t1, CRv4_Au5.s1.g1191.t1, CRv4_Au5.s9.g15785.t1, CRv4_Au5.s13.g5206.t2, CRv4_Au5.s4.g11737.t1, CRv4_Au5.s4.g11738.t1, CRv4_Au5.s9.g15788.t1, CRv4_Au5.s9.g15688.t1, CRv4_Au5.s6.g12772.t1, CRv4_Au5.s16.g6527.t1, CRv4_Au5.s3.g10589.t1, CRv4_Au5.s10.g148.t1, CRv4_Au5.s12.g4160.t1, CRv4_Au5.s2.g9202.t1, CRv4_Au5.s2.g9203.t1, CRv4_Au5.s3.g10858.t1, CRv4_Au5.s2.g8757.t1, CRv4_Au5.s2.g9246.t1, CRv4_Au5.s6.g12556.t1, CRv4_Au5.s14.g5651.t1, CRv4_Au5.s14.g5652.t1, CRv4_Au5.s6.g12423.t1, CRv4_Au5.s22.g9800.t1, CRv4_Au5.s12.g3734.t1, CRv4_Au5.s2.g9759.t1, CRv4_Au5.s1.g1557.t1, CRv4_Au5.s12.g3309.t1, CRv4_Au5.s3.g10896.t1, CRv4_Au5.s2.g8409.t1, CRv4_Au5.s12.g2758.t1, CRv4_Au5.s3.g11041.t1, CRv4_Au5.s2.g9718.t1, CRv4_Au5.s10.g117.t1, CRv4_Au5.s2.g9626.t1

Subsystem: Carbon fixation